Curated chemical-gene interactions, Comparative Toxicogenomics Database
Organism: Homo sapiens

The compound results in decreased expression of protein:
- AAK1, ABAT, ACAP2, ACO1, ACSS2, ADAM10, ADAP2, ADAR, ADPGK, ADRM1, ADSS1, ADSS2, AFDN, AGRN, AHCYL1, AHCYL2, AKAP13, AKR7A2, ALDOC, ALMS1, AMBP, AMDHD2, ANK1, ANXA11, AP1G2, APAF1, APMAP, APPL1, APPL2, AQR, ARAP1, ARFIP1, ARHGAP5, ARHGEF1, ARHGEF6, ARHGEF7, ARID1A, ARID1B, ARL1, ARL8A, ARPC4, ARRB1, ASCC3, ASH2L, ATG3, ATG7, ATL2, ATP1A1, ATP2B1, ATP6V1E1, BCAP31, BCAT2, BCOR, BHMT, BOP1, BRAT1, BRCC3, BTK, C1QA, C1QTNF3, C6, C6orf47, C8G, CAP2, CAPN2, CARMIL1, CARNS1, CASP1, CATSPERG, CAVIN2, CCDC33, CCDC93, CD14, CDC42, CDC42BPB, CDC5L, CDK2, CDK5RAP3, CDYL, CHAT, CHD3, CLIC3, CLIP1, CLTA, CMPK1, CNGB1, CNN3, CNOT6L, COASY, COBLL1, COG1, COG6, COG7, COL10A1, COL12A1, COL2A1, COL4A1, COL5A1, COL7A1, COMMD1, COMMD4, COMT, COPG2, CORO1A, CORO7, CPSF2, CPSF6, CPT2, CRIP2, CROT, CRYAB, CSNK2A1, CSNK2A2, CTDSPL2, CTNNBL1, CTNND1, CTSG, CUL3, CUX1, CYB5R2, CYB5R3, DAB2, DCAF1, DCPS, DCTN2, DCXR, DDB2, DDT, DDX17, DDX19A, DDX3X, DDX5, DENND4B, DGKA, DHX15, DHX36, DHX8, DIAPH1, DIS3, DLAT, DNAH17, DNAJB1, DNAJC10, DNAJC13, DNM3, DOCK11, DOCK5, DOCK8, DOCK9, DOP1B (PMID 31675489)
- DPP9, DPYSL3, DRG1, DST, DYNC2H1, DYNLL1, DYNLT1, EEFSEC, EFEMP1, EIF1AX, EIF2B1, EIF2B4, EIF2B5, EIF2S2, EIF3H, EIF3K, EIF4G2, EMG1, EML2, EML3, ENDOD1, EPHX2, EPM2AIP1, EPS15, EPS15L1, EPS8L1, EPS8L2, ERICH3, ERO1A, ERVFRD-1, ESAM, ESD, ESRRA, ETFB, EXOC1, EXOC4, EXOC7, EXOC8, FAM91A1, FARSA, FAT4, FBL, FBN1, FBN3, FBXL18, FBXO7, FERMT2, FGD3, FHL1, FIS1, FKBP2, FLAD1, FLII, FLOT1, FMNL2, FMR1, FNIP2, FUS, GAK, GART, GBE1, GFUS, GGA1, GGH, GIMAP4, GIPC1, GLRX3, GLUL, GNL1, GPLD1, GPS1, GSDME, GSTK1, GSTM3, GTF2H1, GTF2H3, GTF3C4, GUCY1A2, H2AC1, H2AC21, HACE1, HADHA, HBD, HBG1, HBG2, HBM, HBZ, HDLBP, HEATR5A, HEATR5B, HEBP1, HECTD3, HIP1R, HMGA1, HMOX1, HNRNPA3, HNRNPD, HNRNPR, HPGDS, HSD17B10, HSD17B2, HSPA13, HSPA9, HSPH1, HTATIP2, HTRA1, HTT, IDE, IDH3A, IDO1, IFIT1, IGF2BP2, IGHA2, IGHV3-15, IGKV1-6, ILK, IMPDH2, INPPL1, IPO11, IPO13, ISOC1, IST1, ITIH3, ITPA, KANK2, KCTD21, KDM1A, KIAA1614, KPNA2, KPNA6, LAMTOR1, LANCL2, LARP1, LARP4B, LASP1, LDAH, LGMN, LIMA1, LIMS1, LONP1, LRBA, LRP1B, LRRC40, LYPLA1, LYPLAL1, MAD1L1, MAGEA10, MAP1S, MAP2K2, MAP2K4 (PMID 31675489)
- MAP3K4, MAP4, MAPK1, MARCHF6, MARK2, MAT1A, MBL2, MBTPS1, MCM4, MED12L, MGLL, MICALL1, MMP19, MON2, MPST, MROH1, MTA1, MTHFD1, MTM1, MTMR10, MUC16, MVB12B, MYCBP2, MYEF2, MYG1, MYH11, MYH2, MYL12B, MYL9, NAIP, NANS, NASP, NAXD, NBEAL2, NEK7, NEK9, NELFE, NF1, NHERF1, NIPBL, NIT1, NOS3, NSUN2, NUBP2, NUDT16, OAS3, OBSCN, OGA, OPHN1, OSBP, OSBPL11, OSBPL1A, OSBPL2, OSGEP, PABPC1, PABPC4, PALD1, PANK4, PAPSS2, PARP1, PARP14, PBDC1, PCMT1, PCNA, PCYOX1, PCYOX1L, PDCD6, PDE12, PDIA5, PDXK, PFAS, PFKP, PFN2, PGM3, PGRMC2, PHGDH, PHIP, PHPT1, PHYHIPL, PI4KA, PICALM, PIK3R1, PIK3R2, PIK3R4, PKM, PLCG2, PLD3, PLEKHO2, PLS1, POFUT2, POLR1C, POLR2A, POLR2E, POR, POTEC, PPFIA1, PPP1CA, PPP1CC, PPP1R8, PPP2R1A, PPP2R1B, PPP2R5D, PPP4R3B, PPP6R1, PRDX5, PRKAA1, PRKAB1, PRKDC, PRPF19, PRPF38A, PRPF4, PRPSAP2, PSMB10, PSMC1, PSMC5, PSMD4, PSMD7, PSMD8, PTBP3, PTER, PTGES2, PTPN23, PTPN6, PUM3, PYGB, PYGM, QDPR, RAB11FIP1, RAB2B, RAB3GAP1, RAB3GAP2, RAB5B, RANBP9, RBM39, RBM8A, RCC1, RCN2, RCOR1, RDH14, RGN, RHEB, RHOC, RIF1, RIGI, RNASE1, RNH1, RNMT, RP1, RP1L1, RPL10 (PMID 31675489)
- RPL10A, RPL13, RPL14, RPL15, RPL18, RPL21, RPL22, RPL23, RPL24, RPL27, RPL3, RPL30, RPL31, RPL4, RPL6, RPL7A, RPLP1, RPN2, RPS11, RPS13, RPS15, RPS15A, RPS17, RPS19, RPS21, RPS26, RPS4X, RPS6, RPS9, RPTOR, RTCA, RTN3, RTN4, S100A10, S100A11, SAMD9L, SAP18, SARS1, SART3, SBDS, SCCPDH, SEC23B, SEC24B, SEC24D, SEPTIN10, SERPINH1, SFPQ, SFTPD, SGTA, SH3GL1, SHBG, SIPA1L2, SIRT2, SLC26A2, SMARCA2, SMARCD2, SMCHD1, SMS, SNRPB2, SNRPD1, SNU13, SNX17, SNX18, SNX27, SNX5, SNX8, SNX9, SORBS1, SPAG5, SPG21, SPTA1, SRC, SRPK1, SRRT, SRSF3, SSH3, SSRP1, ST13P5, STAT5B, STOM, STRN, STRN3, STX7, STXBP3, SULT1A4, SULT2B1, SUPT16H, SUPT5H, SURF4, SYK, SYNJ1, SZT2, TACC2, TAGLN2, TAGLN3, TALDO1, TARDBP, TBCD, TCF20, TES, TFG, TGFB1, TGFB1I1, THBS4, THOC2, TIPRL, TJP1, TKFC, TMEM33, CNOT12, TNPO2, TNPO3, TNS1, TNS3, TOLLIP, TPPP3, TRA2A, TRA2B, TRIM16, TRIM25, TRIP12, TRMT61A, TSN, TTLL12, TUBA1B, TUBA8, TUBB, TUBB1, TUBB2A, TUBB6, TUBG1, TWF2, UAP1, UBA7, UBE3C, UBR5, UFSP2, UNC13D, UPF2, UROD, USP34, USP5, USP9X, VAPA, VASP, VCPIP1, VPS11, VPS16, VPS18, VPS25 (PMID 31675489)
- VPS26A, VPS33B, VPS35, VPS36, VPS45, VPS4B, VWA8, WAPL, WASF2, WASL, WDFY1, WDR11, WDR13, WDR43, XIRP2, XPC, XPO5, XRCC1, XYLT1, YARS1, YWHAZ, ZC3H4, ZC3HAV1L, ZFR, ZNF281 (PMID 31675489)

The compound results in increased expression of protein:
- AAR2, ACP1, ACSS1, ANAPC4, APOA1, ARFGEF1, ARHGAP26, ARHGAP45, ARPC5, ASAP1, ATP2B4, ATP6V1C1, BAG3, BAZ1B, BCAM, BIN1, C4BPA, C8A, C8B, CAD, CALD1, CALR, CARHSP1, CD109, CDK9, CERCAM, CFB, CKAP5, CLASP1, CLIC2, CNOT11, COL15A1, COL18A1, COPS7A, CPB2, CPN2, CPSF3, CRYBG2, CUL4B, DDRGK1, DEK, DHPS, DIAPH2, DICER1, DIP2B, DKC1, DLG1, DOCK1, DPP4, DPY30, DRG2, ECH1, EDEM3, EEF1E1, EFHD1, EHBP1L1, EIF3G, ELAVL1, EML1, ENPP1, EPN1, ERBIN, ERP29, EXOC2, F13B, F5, FBN2, FCN1, FCN3, FDPS, FHOD1, FLNC, FLOT2, FLT1, GBF1, GBP2, GDF15, GET4, GH2, GIT1, GLYR1, GNA13, GNB1, GSK3A, GSPT2, GSR, GTF2H4, GXYLT1, H1-2, HADH, HDAC2, HDAC6, HECTD1, HERC4, HINT3, HMGB3, HNRNPDL, HPGD, HSPA12B, IGHA1, IGKV1D-12, IGKV1D-39, IGKV3D-15, IGLV3-21, INTS9, IPO8, ISYNA1, ITGA6, ITIH1, KHSRP, KNG1, KTN1, LAMA4, LAMA5, LAMC3, LBP, LMNB2, LRP2, LSM2, MAGED2, MAGOH, MAT2B, MCAM, MCM6, MDC1, MMP1, MMP2, MMRN1, MRC1, MRE11, MYBBP1A, MYO1C, MYO1E, NAA10, NACA, NCEH1, NCF2, NELFB, NHLRC2, NOMO2, NRP1, NT5C, NUDT16L1, NUP98, NXN, OGDH, OSBPL9, OXSR1, P4HA1, PAPOLA (PMID 31675489)
- PARVA, PDIA4, PDLIM2, PFKM, PGM2, PIK3CB, PIP4K2C, PLCB3, PLEKHF1, PLOD3, PLTP, POLR2B, PPIH, PPL, PPP2R5C, PPP4R3A, PPP6R3, PPT1, PRG2, PRKACB, PRKCSH, PRKRA, PSAP, PSMD10, PSME1, PSME3, PTX3, PUF60, QSOX1, RAB10, RAB18, RAB6B, RABGAP1, RAE1, RAI14, RALGAPB, RAP1A, RCN1, RDX, RIC8A, RMDN3, RNF40, RO60, ROCK1, RPLP2, RPS12, RPS14, RSF1, RTL9, SCARB2, SEC22B, SERPINA10, SERPINB9, SERPIND1, SH3GLB1, SH3GLB2, SHPK, SKP1, SLC22A11, SLC44A1, SNRNP40, SNRNP70, SNRPD3, SOD3, SPTB, SRSF1, SRSF7, STAG1, STAG2, STARD10, STAT6, STBD1, STC1, STXBP1, SUZ12, TAGLN, TBC1D9B, TCAF2, TENM3, THOC6, TLN2, TNXB, TOP1, TRAPPC10, TTC38, TTC7B, TUBB3, TXNDC5, TXNRD1, UBA5, UBAC1, UBE4B, UGGT2, UMPS, USP47, VPS13C, VPS52, VPS53, WDR5, WDR91, XPO4, ZC3HC1 (PMID 31675489)

The compound results in increased expression of mRNA:
- AURKA, CCNB1, E2F1, FOXM1, PDZK1, PGR, TFF1 (PMID 30796839)

The compound results in increased activity of protein:
- ESR1 (PMID 19672399)
- NR1I2 (PMID 25680588)

Interactions in context:
- the compound binds to and results in increased activity of AHR protein (PMID 30796839)
- [the compound binds to and results in increased activity of AHR protein] which results in increased expression of CYP1A1 mRNA (PMID 30796839)
- [the compound binds to and results in increased activity of AHR protein] which results in increased expression of CYP1B1 mRNA (PMID 30796839)
- the compound binds to and results in decreased activity of AR protein (PMID 16601080, 23398518)
- the compound inhibits the reaction [Dihydrotestosterone results in increased activity of AR protein] (PMID 16005038, 19672399, 28803809)
- the compound inhibits the reaction [Metribolone results in increased activity of AR protein] (PMID 18324785)
- the compound promotes the reaction [Dihydrotestosterone binds to and results in increased activity of AR protein] (PMID 20943248)
- [2,2',4,4'-tetrabromodiphenyl ether co-treated with hexabrominated diphenyl ether 153 co-treated with the compound] results in increased expression of AURKA mRNA (PMID 30796839)
- [2,2',4,4'-tetrabromodiphenyl ether co-treated with hexabrominated diphenyl ether 153 co-treated with the compound] results in increased expression of CCNB1 mRNA (PMID 30796839)
- [2,2',4,4'-tetrabromodiphenyl ether co-treated with hexabrominated diphenyl ether 153 co-treated with the compound] results in increased expression of CYP1A1 mRNA (PMID 30796839)
- CYP2B6 protein results in increased oxidation of the compound (PMID 25629761)
- [CYP2B6 protein results in increased oxidation of the compound] which results in increased chemical synthesis of the compound metabolite (PMID 25629761)
- the compound binds to and affects the activity of ESR1 protein (PMID 30796839)
- the compound binds to and results in increased activity of ESR1 protein (PMID 23398518)
- the compound inhibits the reaction [Estradiol results in increased activity of ESR2 protein] (PMID 19672399)
- [2,2',4,4'-tetrabromodiphenyl ether co-treated with hexabrominated diphenyl ether 153 co-treated with the compound] results in increased expression of FOXM1 mRNA (PMID 30796839)
- the compound analog inhibits the reaction [Estradiol analog binds to GPER1 protein] (PMID 29790728)
- [2,2',4,4'-tetrabromodiphenyl ether co-treated with hexabrominated diphenyl ether 153 co-treated with the compound] results in increased expression of MKI67 protein (PMID 30796839)
- [2,2',4,4'-tetrabromodiphenyl ether co-treated with 2,2',4,4',5-brominated diphenyl ether co-treated with the compound co-treated with hexabrominated diphenyl ether 153 co-treated with hexabromodiphenyl ether 154] results in increased activity of NR1I2 protein (PMID 25680588)
- the compound inhibits the reaction [Hydrocortisone results in increased activity of NR3C1 protein] (PMID 19672399)
- [2,2',4,4'-tetrabromodiphenyl ether co-treated with hexabrominated diphenyl ether 153 co-treated with the compound] results in increased expression of PDZK1 mRNA (PMID 30796839)
- [2,2',4,4'-tetrabromodiphenyl ether co-treated with hexabrominated diphenyl ether 153 co-treated with the compound] results in increased expression of PGR mRNA (PMID 30796839)
- Fulvestrant inhibits the reaction [the compound results in increased expression of PGR mRNA] (PMID 30796839)
- the compound binds to and results in decreased activity of PGR protein (PMID 16601080, 23398518)
- [Ammonium Chloride co-treated with the compound] results in increased expression of SQSTM1 protein (PMID 27234317)
- the compound inhibits the reaction [[Estradiol co-treated with Phosphoadenosine Phosphosulfate] results in increased activity of SULT1A1 protein] (PMID 16601080)

Effects on cell and tissue processes:
- the compound results in decreased developmental growth, in Body Regions (PMID 27285825)
- the compound affects hormone metabolic process, in Serum (PMID 23333513, 27094376)
- the compound results in decreased learning, in Brain (PMID 32521479)
- the compound results in increased lysosome organization, in Hep G2 Cells (PMID 27234317)
- the compound results in decreased mitochondrial DNA replication, in Hep G2 Cells (PMID 27234317)
- [2,2',4,4'-tetrabromodiphenyl ether co-treated with hexabrominated diphenyl ether 153 co-treated with the compound] results in increased positive regulation of cell population proliferation, in Breast, MCF-7 Cells (PMID 30796839)
- Fulvestrant inhibits the reaction [[2,2',4,4'-tetrabromodiphenyl ether co-treated with hexabrominated diphenyl ether 153 co-treated with the compound] results in increased positive regulation of cell population proliferation], in Breast, MCF-7 Cells (PMID 30796839)
- [2,2',4,4'-tetrabromodiphenyl ether co-treated with hexabrominated diphenyl ether 153 co-treated with the compound] results in increased positive regulation of intracellular estrogen receptor signaling pathway, in Breast, MCF-7 Cells (PMID 30796839)
- [Halogenated Diphenyl Ethers results in increased abundance of the compound] which results in increased positive regulation of telomere maintenance via telomere lengthening, in Fetal Blood, Telomere (PMID 34193151)

Compound: pentabrominated diphenyl ether 100 (MeSH C517827)
